2-(5Z,8Z,11Z,14Z)-eicosatetraenoyl-sn-glycero-3-phosphocholine (cpd40677) in ModelSEED biochemistry

formula C28H50NO7P, charge 0; SMILES CCCCC/C=C\C/C=C\C/C=C\C/C=C\CCCC(=O)O[C@H](CO)COP(=O)([O-])OCC[N+](C)(C)C; InChIKey IGJKYDBBINVMLH-JXRLJXCWSA-N

Synonyms: (2R)-3-hydroxy-2-[(5Z,8Z,11Z,14Z)-icosa-5,8,11,14-tetraenoyloxy]propyl 2-(trimethylazaniumyl)ethyl phosphate; 2-(5Z,8Z,11Z,14Z)-icosatetraenoyl-sn-glycero-3-phosphocholine; 2-arachidonoyl-GPC; 2-arachidonoyllysophosphatidylcholine; GPC(0:0/20:4); GPC(20:4); LPC(0:0/20:4(5Z,8Z,11Z,14Z)); PC(0:0/20:4(5Z,8Z,11Z,14Z))

ChEBI 76079

Formed in:
- N-(acetyl)-sphing-4-enine + 1-hexadecanoyl-2-(5Z,8Z,11Z,14Z-eicosatetraenoyl)-sn-glycero-3-phosphocholine <=> 1-hexadecanoyl-N-(acetyl)-sphing-4-enine + 2-(5Z,8Z,11Z,14Z)-eicosatetraenoyl-sn-glycero-3-phosphocholine (rxn50874)
- H2O + 1-hexadecanoyl-2-(5Z,8Z,11Z,14Z-eicosatetraenoyl)-sn-glycero-3-phosphocholine => H+ + Palmitate + 2-(5Z,8Z,11Z,14Z)-eicosatetraenoyl-sn-glycero-3-phosphocholine (rxn51202)
- H2O + 1-tetradecanoyl-2-(5Z,8Z,11Z,14Z-eicosatetraenoyl)-sn-glycero-3-phosphocholine => H+ + Myristic acid + 2-(5Z,8Z,11Z,14Z)-eicosatetraenoyl-sn-glycero-3-phosphocholine (rxn53693)
- 1,2-(9Z-octadecenoyl)-sn-glycero-3-phosphoethanolamine + 1,2-di-(5Z,8Z,11Z,14Z-eicosatetraenoyl)-sn-glycero-3-phosphocholine <=> H+ + 2-(5Z,8Z,11Z,14Z)-eicosatetraenoyl-sn-glycero-3-phosphocholine + N-(5Z,8Z,11Z,14Z-eicosatetraenoyl)-1,2-di-(9Z-octadecenoyl)-sn-glycero-3-phosphoethanolamine (rxn53856)
- N-(acetyl)-sphing-4-enine + 1-octadecanoyl-2-(5Z,8Z,11Z,14Z-eicosatetraenoyl)-sn-glycero-3-phosphocholine <=> 1-octadecanoyl-N-(acetyl)-sphing-4-enine + 2-(5Z,8Z,11Z,14Z)-eicosatetraenoyl-sn-glycero-3-phosphocholine (rxn54224)
Consumed in:
- H2O + 2-(5Z,8Z,11Z,14Z)-eicosatetraenoyl-sn-glycero-3-phosphocholine => H+ + Arachidonate + Glycerophosphocholine (rxn51257)
- 2 2-(5Z,8Z,11Z,14Z)-eicosatetraenoyl-sn-glycero-3-phosphocholine <=> Glycerophosphocholine + 1,2-di-(5Z,8Z,11Z,14Z-eicosatetraenoyl)-sn-glycero-3-phosphocholine (rxn51285)
- H2O + 2-(5Z,8Z,11Z,14Z)-eicosatetraenoyl-sn-glycero-3-phosphocholine => H+ + Choline + 2-(5Z,8Z,11Z,14Z-eicosatetraenoyl)-sn-glycero-3-phosphate (rxn51384)
- O2 + 2 H+ + Donor-H2 + 2-(5Z,8Z,11Z,14Z)-eicosatetraenoyl-sn-glycero-3-phosphocholine <=> H2O + Sulfur-Acceptors + 2-[(11R)-hydroxy-(5Z,8Z,12E,14Z)-eicosatetraenoyl]-sn-glycero-3-phosphocholine (rxn53545)
- O2 + 2 H+ + Donor-H2 + 2-(5Z,8Z,11Z,14Z)-eicosatetraenoyl-sn-glycero-3-phosphocholine <=> H2O + Sulfur-Acceptors + 2-[(15R)-hydroxy-(5Z,8Z,11Z,13E)-eicosatetraenoyl]-sn-glycero-3-phosphocholine (rxn53546)
- O2 + 2 H+ + Donor-H2 + 2-(5Z,8Z,11Z,14Z)-eicosatetraenoyl-sn-glycero-3-phosphocholine <=> H2O + Sulfur-Acceptors + 2-[(15S)-hydroxy-(5Z,8Z,11Z,13E)-eicosatetraenoyl]-sn-glycero-3-phosphocholine (rxn53547)
- 2 O2 + 2-(5Z,8Z,11Z,14Z)-eicosatetraenoyl-sn-glycero-3-phosphocholine => 2-(prostaglandin G2)-sn-glycero-3-phosphocholine (rxn53658)